Multidrug resistance protein mdtB (mdtB, Z3244, UniProt Q8X7J4); also called Multidrug transporter mdtB

Organism: Escherichia coli K-12 MG1655
Location: Cell inner membrane; Multi-pass membrane protein (Potential)
General function: Involved in transporter activity
Specific function: The mdtABC tripartite complex confers resistance against novobiocin and deoxycholate

Gene Ontology:
Component: cell part; membrane
Function: transporter activity
Process: establishment of localization; transport

References:
PMID 11258796, PMID 11206551